TXNDC12 (thioredoxin domain containing 12 (endoplasmic reticulum))
Signalling relations curated in SPIKE. Organism: Homo sapiens.

Interacts with: H2AX (IP) [PMID 20000738]